ssc-miR-1
Sus scrofa, miRTarBase

Content: experimentally tested microRNA to target interactions; genes are those of the organism named

Repressed targets with strong evidence (2):
- CNN3 (calponin 3): Luciferase reporter assay, qRT-PCR, Western blot (site AAAUUGCCUUACGUACAUUCCU); PMID 24719555
- SFRP1 (secreted frizzled related protein 1): Luciferase reporter assay, qRT-PCR, Western blot; PMID 25888412
